D-alanine biosynthesis in Geobacter sp. (strain M21)

Class: Amino-acid biosynthesis

Sub-pathway: D-alanine from L-alanine
Step 1 of 1: Alanine racemase, gene alr (GM21_3527), UniProt C6E5Z6, EC 5.1.1.1
  L-alanine = D-alanine [RHEA:20249]
  Cofactors: pyridoxal 5'-phosphate
  Function: Catalyzes the interconversion of L-alanine and D-alanine. May also act on other amino acids.
  Evidence for the pathway: by sequence model
